MNXR142268: R07739

Reaction: (-)-medicarpin = (+)-vestitol
Not balanced or not checked.

The same reaction in each source database:
- ModelSEED rxn07553 (R07739): 2 H+ + (-)-Medicarpin = Vestitol
